EC 2.4.1.212: hyaluronan synthase (BRENDA) (part 4 of 5)
Reaction: UDP-alpha-D-glucuronate + N-acetyl-beta-D-glucosaminyl-(1->4)-beta-D-glucuronosyl-(1->3)-[nascent hyaluronan] = UDP + beta-D-glucuronosyl-(1->3)-N-acetyl-beta-D-glucosaminyl-(1->4)-beta-D-glucuronosyl-(1->3)-[nascent hyaluronan]

Caskey, R.C.; Allukian, M.; Lind, R.C.; Herdrich, B.J.; Xu, J.; Radu, A.; Mitchell, M.E.; Liechty, K.W. Lentiviral-mediated over-expression of hyaluronan synthase-1 (HAS-1) decreases the cellular inflammatory response and results in regenerative wound repair (2013), Cell Tissue Res., 351, 117-125.
Organisms: Mus musculus, Mus musculus C57BL/6
Function: malfunction (HAS-1 overexpression in dermal wounds decreases elements of scar formation) [Mus musculus]; physiological function (HAS-1 treatment of wounds promotes a more organized extracellular matrix with the regeneration of dermal appendages, including hair follicles, increased regenerative healing, overview) [Mus musculus]
Source tissue: fibroblast (dermal) [Mus musculus]
Cloning: overexpression of GFP-tagged HAS-1 in the wounds of lentiviral-HAS-1-treated mice [Mus musculus]
Names used: HAS-1 [Mus musculus]; hyaluronan synthase-1 [Mus musculus]

Weigel, P.H.; Baggenstoss, B.A. Hyaluronan synthase polymerizing activity and control of product size are discrete enzyme functions that can be uncoupled by mutagenesis of conserved cysteines (2012), Glycobiology, 22, 1302-1310.
Organisms: Streptococcus dysgalactiae subsp. equisimilis
Metals and ions: Mg2+ (required)
Inhibitors (-): HA product size is decreased by increasing concentrations of glycerol
Specific activity: 13.4 µmol/min/mg (mutant C226A/C262A, pH 7.0, 30°C); 14 µmol/min/mg (deletion mutant DELTA3-C281, pH 7.0, 30°C); 16.4 µmol/min/mg (mutant C226A, pH 7.0, 30°C); 16.5 µmol/min/mg (mutant C226S, pH 7.0, 30°C); 21.2 µmol/min/mg (mutant C281S, pH 7.0, 30°C); 22.9 µmol/min/mg (deletion mutant C-Null, pH 7.0, 30°C); 25.3 µmol/min/mg (mutant C226A/C281A, pH 7.0, 30°C); 27 µmol/min/mg (deletion mutant DELTA3-C367, pH 7.0, 30°C); 29.1 µmol/min/mg (mutant C262A, pH 7.0, 30°C); 29.5 µmol/min/mg (mutant C367S, pH 7.0, 30°C); 30.2 µmol/min/mg (mutant C262A/C281A, pH 7.0, 30°C); 31.4 µmol/min/mg (mutant C262S, pH 7.0, 30°C); 31.6 µmol/min/mg (deletion mutant DELTA3-C262, pH 7.0, 30°C); 33.7 µmol/min/mg (mutant C281A, pH 7.0, 30°C); 37 µmol/min/mg (wild-type enzyme, pH 7.0, 30°C); 37.8 µmol/min/mg (mutant C226A/C367A, pH 7.0, 30°C); 38.6 µmol/min/mg (deletion mutant DELTA3-C226, pH 7.0, 30°C); 39.5 µmol/min/mg (mutant C281A/C367A, pH 7.0, 30°C); 46.7 µmol/min/mg (mutant C367A, pH 7.0, 30°C)
Function: HA product size is decreased by increasing concentrations of glycerol. The four Cys residues in SeHAS are clustered close together and are located at the membrane-HAS interface within the enzyme active site. Involvement of these Cys residues in HAS activity, overview
Variants: C226A (site-directed mutagenesis, the mutant shows 44% of wild-type activity); C226A/C262A (site-directed mutagenesis, the mutant shows 36% of wild-type activity, mutant kinetics compared to the wild-type enzyme); C226A/C281A (site-directed mutagenesis, the mutant shows 68% of wild-type activity); C226A/C367A (site-directed mutagenesis, the mutant shows 102% of wild-type activity); C226S (site-directed mutagenesis, the mutant shows 45% of wild-type activity, mutant kinetics compared to the wild-type enzyme); C262A (site-directed mutagenesis, the mutant shows 79% of wild-type activity); C262A/C281A (site-directed mutagenesis, the mutant shows 82% of wild-type activity, mutant kinetics compared to the wild-type enzyme); C262S (site-directed mutagenesis, the mutant shows 85% of wild-type activity); C281A (site-directed mutagenesis, the mutant shows 91% of wild-type activity); C281A/C367A (site-directed mutagenesis, the mutant shows 107% of wild-type activity); C281S (site-directed mutagenesis, the mutant shows 57% of wild-type activity); C367A (site-directed mutagenesis, the mutant shows 126% of wild-type activity); C367S (site-directed mutagenesis, the mutant shows 80% of wild-type activity); generation of several deletion mutants, DELTA3-C281, DELTA3-C226, DELTA3-C262, and DELTA3-C367, and of a C-null mutant, all show reduced activity and altered kinetics compared to the wild-type enzyme
pH optimum: 7 (assay at)
Temperature optimum: 30 °C (assay at)
Names used: HA synthase; HAS

Karousou, E.; Kamiryo, M.; Skandalis, S.S.; Ruusala, A.; Asteriou, T.; Passi, A.; Yamashita, H.; Hellman, U.; Heldin, C.H.; Heldin, P. The activity of hyaluronan synthase 2 is regulated by dimerization and ubiquitination (2010), J. Biol. Chem., 285, 23647-23654.
Organisms: Mus musculus
Protein: isozymes HAS2 and HAS3
Function: malfunction (catalytically inactive mutant K190R HAS2 forms dimers with wild-type HAS2 and quenches the activity of wild-type HAS2)
Post-translational modification: HAS2 is ubiquitinated on Lys190, HAS2 is both mono- and polyubiquitinated
Variants: K190R (site-directed mutagenesis, inactive mutant, K190R-mutated HAS2 forms dimers with wild-type HAS2 and quenches the activity of wild-type HAS2)
Cloning: ectopic expression of Flag- and 6myc-HAS2 in COS-1 cells as homodimers, co-expression with Flag-HAS3 leads to formation of heterodimers
Names used: Has2; Has3; hyaluronan synthase 2

Vigetti, D.; Clerici, M.; Deleonibus, S.; Karousou, E.; Viola, M.; Moretto, P.; Heldin, P.; Hascall, V.C.; De Luca, G.; Passi, A. Hyaluronan synthesis is inhibited by adenosine monophosphate-activated protein kinase through the regulation of HAS2 activity in human aortic smooth muscle cells (2011), J. Biol. Chem., 286, 7917-7924.
Organisms: Homo sapiens
Protein: HAS2 (Q92819)
Metals and ions: Mg2+ (required)
Inhibitors (-): 2-deoxyglucose; 5-aminoimidazole-4-carboxamide-1-beta-D-ribofuranoside (modulates aortic smooth muscle cell motility and adhesive properties through AMP-activated protein kinase, AMPK); metformin (modulates aortic smooth muscle cell motility and adhesive properties through AMP-activated protein kinase, AMPK); AMP-activated protein kinase, AMPK, phosphorylates HAS2 at Thr110, which inhibits its enzymatic activity, and is itself inhibit by Compound C. Isoenzymes HAS1 and HAS3 are not modified by the kinase
Function: malfunction (reduction of HA due to decreased HAS activity, caused by phosphorylation at Thr110 through AMP-activated protein kinase, decreases the ability of aortic smooth muscle cells to proliferate, migrate, and recruit immune cells, thereby reducing the pro-atherosclerotic AoSMC phenotype. AMP-activated protein kinase can block the pro-atherosclerotic signals driven by HA by interaction with its receptors); physiological function (hyaluronan synthesis is inhibited by adenosine monophosphate-activated protein kinase through the regulation of HAS2 activity in human aortic smooth muscle cells)
Localisation: membrane; microsome
Source tissue: aortic smooth muscle cell
Post-translational modification: phosphoprotein (AMP-activated protein kinase, AMPK, phosphorylates HAS2 at Thr110, which inhibits its enzymatic activity. Isoenzymes HAS1 and HAS3 are not modified by the kinase)
Variants: T110A (site-directed mutagenesis of the phosphorylation site residue, the mutant is not inhibited by AMP-activated protein kinase)
pH optimum: 7.4 (assay at)
Cloning: expression of wild-type FLAG-tagged human HAS1, HAS2, or HAS3, and of HAS T110A mutant enzyme in COS-7 cells
Names used: Has2

Vigetti, D.; Deleonibus, S.; Moretto, P.; Karousou, E.; Viola, M.; Bartolini, B.; Hascall, V.C.; Tammi, M.; De Luca, G.; Passi, A. Role of UDP-N-acetylglucosamine (GlcNAc) and O-GlcNAcylation of hyaluronan synthase 2 in the control of chondroitin sulfate and hyaluronan synthesis (2012), J. Biol. Chem., 287, 35544-35555.
Organisms: Homo sapiens
Protein: isozyme HAS2
Natural substrates and products: HAS2, localized in the plasma membrane, uses cytoplasmic UDP-glucuronic acid and UDP-N-acetylglucosamine as substrates; UDP-alpha-D-glucuronate + N-acetyl-beta-D-glucosaminyl-(1->4)-beta-D-glucuronosyl-(1->3)-[nascent hyaluronan] -> UDP + beta-D-glucuronosyl-(1->3)-N-acetyl-beta-D-glucosaminyl-(1->4)-beta-D-glucuronosyl-(1->3)-[nascent hyaluronan]; UDP-alpha-N-acetyl-D-glucosamine + beta-D-glucuronosyl-(1->3)-N-acetyl-beta-D-glucosaminyl-(1->4)-[nascent hyaluronan] -> UDP + N-acetyl-beta-D-glucosaminyl-(1->4)-beta-D-glucuronosyl-(1->3)-N-acetyl-beta-D-glucosaminyl-(1->4)-[nascent hyaluronan]
Metals and ions: Mg2+ (required)
Activators (+): HAS2 can be O-GlcNAcylated on serine 221, which strongly increases its activity and its stability to half-life of over 5 h versus 17 min without O-GlcNAcylation; O-(2-acetamido-2-deoxy-D-glucopyranosylidene)amino-N-phenylcarbamate (increases O-GlcNAcylation and HA synthesis)
Function: metabolism (regulation of hexosamine biosynthetic pathway, biosynthesis of hyaluronan and other glycoconjugates, and protein O-GlcNAcylation, overview); physiological function (the role of UDP-N-acetylglucosamine and O-GlcNAc-acylation of hyaluronan synthase 2 in the control of chondroitin sulfate and hyaluronan synthesis, overview. O-linked GlcNAc (O-GlcNAcylation) is regulated by the action of two enzymes, O-GlcNAc transferase and O-GlcNAc hydrolase. The HA increase due to O-GlcNAcylation regulates inflammatory cell adhesion, the number of monocytes that adhere on AoSMC monolayer cultures is increased)
Localisation: microsome; plasma membrane
Source tissue: aortic smooth muscle cell (HAS2 is the main synthase in aortic smooth muscle cells)
Post-translational modification: HAS2 can be O-GlcNAcylated on serine 221, which strongly increases its activity and its stability to half-life of over 5 h versus 17 min without O-GlcNAcylation
Variants: S221A (site-directed mutation of the O-GlcNAcylable Ser-221 to alanine generated an enzyme with a calculated t1/2 of about 70 min)
Stability: HAS2 can be O-GlcNAcylated on serine 221, which strongly increases its activity and its stability to half-life of over 5 h versus 17 min without O-GlcNAcylation
Cloning: stable expression of N-terminally Myc-tagged human HAS2 in NIH3T3 cells membranes, the molecular mechanism that underlies the rapid c-Myc-HAS2 turnover involves the 26 S proteasome, overview
Names used: Has2; hyaluronan synthase 2

Rilla, K.; Oikari, S.; Jokela, T.A.; Hyttinen, J.M.; Kaernae, R.; Tammi, R.H.; Tammi, M.I. Hyaluronan synthase 1 (HAS1) requires higher cellular UDP-GlcNAc concentration than HAS2 and HAS3 (2013), J. Biol. Chem., 288, 5973-5983.
Organisms: Homo sapiens
Protein: HAS3 (O00219), HAS2 (Q92819), HAS1 (Q92839) (HAS3 (O00219): isozyme HAS3; HAS2 (Q92819): isozyme HAS2; HAS1 (Q92839): isozyme HAS1)
Natural substrates and products: isozyme HAS1 requires higher cellular UDP-GlcNAc concentration than isozymes HAS2 and HAS3. HAS1 is almost inactive in cells with low UDP-sugar supply, HAS2 activity increases with UDP-sugars, and HAS3 produces hyaluronan at high speed even with minimum substrate content. HAS works on the cytosolic pool of the UDPsugars; UDP-alpha-D-glucuronate + N-acetyl-beta-D-glucosaminyl-(1->4)-beta-D-glucuronosyl-(1->3)-[nascent hyaluronan] -> UDP + beta-D-glucuronosyl-(1->3)-N-acetyl-beta-D-glucosaminyl-(1->4)-beta-D-glucuronosyl-(1->3)-[nascent hyaluronan]; UDP-alpha-N-acetyl-D-glucosamine + beta-D-glucuronosyl-(1->3)-N-acetyl-beta-D-glucosaminyl-(1->4)-[nascent hyaluronan] -> UDP + N-acetyl-beta-D-glucosaminyl-(1->4)-beta-D-glucuronosyl-(1->3)-N-acetyl-beta-D-glucosaminyl-(1->4)-[nascent hyaluronan]
Substrates and products: two glycosyltransferase activities in HAS that add glucuronic acid and N-acetylglucosamine into their alternating positions in the chain, using UDP-glucuronic acid (UDP-GlcUA) and UDP-N-acetylglucosamine (UDP-GlcNAc) as substrates. Sufficient supply of both UDP-GlcUA and UDP-GlcNAc is important for hyaluronan synthesis
Metals and ions: Mg2+ (required)
Inhibitors (-): 4-Methylumbelliferone (inhibits HAS because it depletes UDPGlcUA in cells; inhibits HAS because it depletes UDPGlcUA in cells; inhibits HAS because it depletes UDPGlcUA in cells); mannose (inhibits HAS because it depletes UDP-GlcNAc in cells; inhibits HAS because it depletes UDP-GlcNAc in cells; inhibits HAS because it depletes UDP-GlcNAc in cells)
Function: product hyaluronan is secreted to the cell surface or the into the growth medium by HAS-containing cell culture, respectively; physiological function (the expression of the Has1 isoenzyme, most dependent on high UDP-sugar contents, is coordinated with a metabolic state that maintains a high level of these substrates)
Localisation: membrane
Source tissue: chondrosarcoma cell; keratinocyte
Variants: COS-1 cells, with minor endogenous hyaluronan synthesis, is transfected with Has1 isozyme. HAS1 is almost unable to secrete hyaluronan or form a hyaluronan coat. This failure of HAS1 to synthesize hyaluronan is compensated by increasing the cellular content of UDP-GlcNAc by 10fold with 1 mM glucosamine in the growth medium; COS-1 cells, with minor endogenous hyaluronan synthesis, is transfected with Has2 isozyme. Hyaluronan synthesis driven by HAS2 is less affected by glucosamine addition; COS-1 cells, with minor endogenous hyaluronan synthesis, is transfected with Has3 isozyme. The ability of HAS3 to synthesize hyaluronan is not at all affected
pH optimum: 7.1 (assay at)
Temperature optimum: 37 °C (assay at)
Cloning: gene HAS1, expression analysis and recombinant expression in COS-1 cells; gene HAS2, expression analysis and recombinant expression in COS-1 cells; gene HAS3, expression analysis and recombinant expression in COS-1 cells
Names used: HAS1; Has2; Has3; hyaluronan synthase 1

Hubbard, C.; McNamara, J.T.; Azumaya, C.; Patel, M.S.; Zimmer, J. The hyaluronan synthase catalyzes the synthesis and membrane translocation of hyaluronan (2012), J. Mol. Biol., 418, 21-31.
Organisms: Streptococcus dysgalactiae subsp. equisimilis
Function: physiological function (the hyaluronan synthase catalyzes the synthesis and membrane translocation of hyaluronan, it is both necessary and sufficient to translocate hyaluronan in a reaction that is tightly coupled to hyaluronan elongation. Hyaluronan synthesis and translocation are spatially coupled events, which allow hyaluronan synthesis even in the presence of a large excess of hyaluronan-degrading enzyme)
Localisation: plasma membrane (the hyaluronan polymer is synthesized on the cytosolic side of the cell membrane by the membrane-embedded hyaluronan synthase)
Variants: purified Se-HAS is reconstituted into proteoliposomes, from total lipid extract from Escherichia coli, where it synthesizes and translocates hyaluronan, or reconstituted into synthetic 1-palmitoyl-2-oleoyl-sn-glycero-3-phosphoethanolamine/1,1',2,2'-tetraoleoyl cardiolipin/1-palmitoyl-2-oleoyl-sn-glycero-3-phosphoglycerol (80/10/10%) proteoliposomes. In vitro synthesized, high-molecular-weight hyaluronan remains tightly associated with the intact proteoliposomes, even after proteolyticdegradation of HAS or in the presence of 1 M NaCl or 0.6 M urea to prevent nonspecific interactions of the polymer with the lipid vesicles
pH optimum: 7.5 (assay at)
Temperature optimum: 30 °C (assay at)
Cloning: expression of C-terminally His6-tagged Se-HAS in Escherichia coli strain C43
Purification: recombinant His6-tagged enzyme from Escherichia ccoli strain C43 by solubilization with detergent LysoFosCholine Ether-14, nickel affinity chromatography, and gel filtration
Names used: HAS

Pure, E.; Krolikoski, M.; Monslow, J. Role for hyaluronan synthase 3 in the response to vascular injury (2016), Arterioscler. Thromb. Vasc. Biol., 36, 224-225.
Organisms: Homo sapiens, Mus musculus, Mus musculus C57/BL6J
Function: malfunction (embryonic lethality of genetic deletion of HAS2, some HAS2-specific functions are not compensated for by isozyme HAS1 or HAS3) [Homo sapiens]; malfunction (in a ligation-induced carotid artery injury model, attenuated neointimal hyperplasia occurs in HAS3-null animals compared with wild-type control C57BL/6J mice. No changes are observed in medial and neointimal cell density, proliferation, or apoptosis. A lack of compensatory upregulation of isozymes HAS1 or HAS2, HAS3 deletion is associated with a reduction in vascular hyaluronan content, most dramatically in the media rather than the neointima. Transcriptome analysis of injured vessels from wild-type and HAS3-null mice reveals differential activation of pathways associated with a migratory VSMC phenotype. Isozyme HAS3 overexpression in VSMCs supports a migratory phenotype in response to platelet-derived growth factor BB (PDGF-BB), whereas knockdown of HAS3 results in reduced PDGF-BB-induced migration. Isozyme HAS3 knockdown also leads to a decrease in PDGF-B mRNA levels) [Mus musculus]; metabolism (role of hyaluronan in vascular disease, a multitude of synthases (HAS1, HAS2, and HAS3) and multiple hyaluronidases are involved in its metabolism) [Mus musculus, Homo sapiens]; physiological function (hyaluronan synthase isozymes are involved in hyaluronan biosynthesis. Each HAS isoform produces structurally identical hyaluronan, thus, hyaluronan function is independent of the HAS by which it is synthesized. Hyaluronan is an essential component of the pericellular matrix, or alternatively, it can be released in a soluble form and be released and incorporated as part of the extracellular matrix. The composition and architecture of the matrix affect hyaluronan-dependent biochemical signaling, as well as the biophysical and biomechanical properties of tissues. The temporal and spatial relationship of hyaluronan with cells that express hyaluronidases that modify the molecular weight of hyaluronan is another determinant of hyaluronan function. Hyaluronan synthases may affect vascular disease independent of hyaluronan. HAS isoform-specific functions in tissue homeostasis and disease) [Homo sapiens]; physiological function (hyaluronan synthase isozymes are involved in hyaluronan biosynthesis. Each HAS isoform produces structurally identical hyaluronan, thus, hyaluronan function is independent of the HAS by which it is synthesized. Hyaluronan is an essential component of the pericellular matrix, or alternatively, it can be released in a soluble form and be released and incorporated as part of the extracellular matrix. The composition and architecture of the matrix affect hyaluronan-dependent biochemical signaling, as well as the biophysical and biomechanical properties of tissues. The temporal and spatial relationship of hyaluronan with cells that express hyaluronidases that modify the molecular weight of hyaluronan is another determinant of hyaluronan function. Hyaluronan synthases may affect vascular disease independent of hyaluronan. HAS isoform-specific functions in tissue homeostasis and disease. Apotential autocrine loop involving isoyzme HAS3, PDGF-B expression, and PDGF-BB-induced migration. Isoform-specific role for HAS3 in promoting neointimal hyperplasia after carotid artery ligation) [Mus musculus]
Names used: HA synthase 3 [Mus musculus]; Has3 [Mus musculus, Homo sapiens]; hyaluronan synthase 3 [Mus musculus, Homo sapiens]

Siiskonen, H.; Kaernae, R.; Hyttinen, J.M.; Tammi, R.H.; Tammi, M.I.; Rilla, K. Hyaluronan synthase 1 (HAS1) produces a cytokine-and glucose-inducible, CD44-dependent cell surface coat (2014), Exp. Cell Res., 320, 153-163.
Organisms: Homo sapiens
Protein: gene HAS1
Inhibitors (-): 4-Methylumbelliferone; brefeldin A
Function: physiological function (hyaluronan is a ubiquitous glycosaminoglycan involved in embryonic development, inflammation and cancer. In mammals, three hyaluronan synthase isoenzymes (HAS1-3) inserted in the plasma membrane produce hyaluronan directly on the cell surface. Isozyme hyaluronan synthase 1 (HAS1) produces a cytokine-and glucose-inducible, CD44-dependent cell surface coat)
Expression: up-regulated (a cytokine-and glucose-inducible enzyme)
Localisation: cell surface; Golgi apparatus; the HAS1 enzymatic activity depends on the endoplasmic reticulum-Golgi-plasma membrane traffic, like reported for isozymes HAS2 and HAS3; plasma membrane
Source tissue: breast cancer cell; epidermis; HaCaT cell; keratinocyte; MCF-7 cell (very low expression of HAS1); subcellular localization study, intracellular localization of EGFP-HAS1 and Dendra-HAS1 in MCF-7 cells, overview
Variants: HAS1-transfected MCF-7cells show very little cell surface hyaluronan, but a large hyaluronan coat is seen in cells grown in 20 mM glucose and 1 mM glucosamine, or treated with interleukin-1beta, TNF-alpha, or TGF-beta. The coats are mostly removed by the presence of hyaluronan hexasaccharides, or Hermes1 antibody, indicating that they depend on the CD44 receptor, which is, in contrast to the coat produced by HAS3, remaining attached to HAS3 itself
Cloning: gene HAS1, recombinant expression of GFP-tagged isozyme HAS1 in MCF-7 cells, MCF-7 cells transfected with Dendra-Has1 show intense fluorescence in perinuclear vesicular structures resembling the Golgi apparatus. The MCF-7 cells transfected with EGFP-Has1 produce a pericellular hyaluronan coat, which is attached the synthase itself
Names used: HAS1; hyaluronan synthase 1

Takabe, P.; Bart, G.; Ropponen, A.; Rilla, K.; Tammi, M.; Tammi, R.; Pasonen-Seppaenen, S. Hyaluronan synthase 3 (HAS3) overexpression downregulates MV3 melanoma cell proliferation, migration and adhesion (2015), Exp. Cell Res., 337, 1-15.
Organisms: Homo sapiens
Function: malfunction (isozyme HAS3 overexpression downregulates MV3 melanoma cell proliferation, migration and adhesion. Overexpression of isozyme HAS3 decreases cell proliferation, directional and random cell migration, and promotes cell cycle arrest at G1/G0 and decreases ERK1/2 phosphorylation suggesting that inhibition of MAP-kinase signaling is responsible for the suppressive effects on the malignant phenotype of MV3 melanoma cells. EGFP-HAS3 overexpression downregulates several signaling pathways in MV3 melanoma cells); physiological function (the enzyme is involved in synthesis of hyaluronan that may have anti-cancer like effects in melanoma progression)
Expression: up-regulated (doxycycline treatment causes a strong upregulation of HAS3 expression. A distinct EGFP-HAS3 signal is observed already 2 h after starting the doxycycline induction, localized mainly at the plasma membrane and in the Golgi area. After 24 h induction EGFP-HAS3 signal has become more intense, localizing strongly at the Golgi area and at the plasma membrane)
Localisation: Golgi apparatus; plasma membrane
Source tissue: skin
Variants: isozyme HAS3 overexpression expands the cell surface hyaluronan coat and decreases melanoma cell adhesion, migration and proliferation by cell cycle arrest at G1/G0. Melanoma cell migration is restored by removal of cell surface hyaluronan by Streptomyces hyaluronidase and by receptor blocking with hyaluronan oligosaccharides, while the effect on cell proliferation is receptor independent. Overexpression of isozyme HAS3 decreases ERK1/2 phosphorylation suggesting that inhibition of MAP-kinase signaling is responsible for the suppressive effects on the malignant phenotype of MV3 melanoma cells
Cloning: isozyme HAS3 inducible overexpression in MV3/C8161 cells. EGFP-HAS3 overexpression rapidly induced pericellular hyaluronan coat formation and plasma membrane protrusions, induction by doxycycline
Names used: Has3; hyaluronan synthase 3

Siiskonen, H.; Oikari, S.; Pasonen-Seppaenen, S.; Rilla, K. Hyaluronan synthase 1: a mysterious enzyme with unexpected functions (2015), Front. Immunol., 6, 43.
Organisms: Homo sapiens
Protein: HAS1 (Q92839) (gene HAS1)
Substrates and products: UDP-alpha-D-glucuronate + N-acetyl-beta-D-glucosaminyl-(1->4)-beta-D-glucuronosyl-(1->3)-[nascent hyaluronan] -> UDP + beta-D-glucuronosyl-(1->3)-N-acetyl-beta-D-glucosaminyl-(1->4)-beta-D-glucuronosyl-(1->3)-[nascent hyaluronan]; UDP-alpha-N-acetyl-D-glucosamine + beta-D-glucuronosyl-(1->3)-N-acetyl-beta-D-glucosaminyl-(1->4)-[nascent hyaluronan] -> UDP + N-acetyl-beta-D-glucosaminyl-(1->4)-beta-D-glucuronosyl-(1->3)-N-acetyl-beta-D-glucosaminyl-(1->4)-[nascent hyaluronan]
Metals and ions: Mg2+ (the enzyme requires Mg2+ or Mn2+ for activity); Mn2+ (the enzyme requires Mg2+ or Mn2+ for activity)
KM: availability of substrate UDP-GlcNAc does not considerably influence the Km of Has1 toward UDP-GlcUA, whereas levels of UDP-GlcUA have a significant effect of the Km toward UDP-GlcNAc
Function: An important factor affecting activity of all HAS enzymes is the cytoplasmic availability of substrates, namely, UDP-GlcUA and UDP-GlcNAc. This role of substrates is particularly interesting in regulation of HAS1 as its activity of hyaluronan production in many cell models is low or absent unless stimulated; physiological function (hyaluronan synthase 1 (HAS1) is one of three isoenzymes responsible for cellular hyaluronan synthesis. The role of HAS1 in hyaluronan production seems to be insignificant compared to the two other isoenzymes, HAS2 and HAS3, which have higher enzymatic activity. Isozyme Has1 is upregulated in states associated with inflammation, like atherosclerosis, osteoarthritis, and infectious lung disease. Both full length and splice variants of HAS1 are expressed in malignancies like bladder and prostate cancers, multiple myeloma, and malignant mesothelioma. The pericellular hyaluronan coat produced by HAS1 is usually thin without induction by inflammatory agents or glycemic stress and depends on CD44HA interactions. These specific interactions regulate the organization of hyaluronan into a leukocyte recruiting matrix during inflammatory responses. Despite the apparently minor enzymatic activity of HAS1 under normal conditions, it may be an important factor under conditions associated with glycemic stress like metabolic syndrome, inflammation, and cancer. HAS1 expression is transcriptionally regulated by transforming growth factor-beta in synoviocytes and by the pro-inflammatory cytokine interleukin-1beta in fibroblasts, while these factors may have similar or opposite effects on other HASs, depending on the cell type. Has1 is associated with breast tumor and with estrogen receptor negativity, HER2 positivity, high relapse rate, and short overall survival)
Expression: down-regulated (the enzyme expression is decreased in transcriptional regulation by estradiol, 4-methylumbelliferone, and TGF-beta1); up-regulated (Has1 is upregulated in states associated with inflammation, like atherosclerosis, osteoarthritis, and infectious lung disease. The enzyme expression is increased in transcriptional regulation by factors EGF, FGF2, FGF, forskolin, IGF, IL-1beta, PDGF, progesterone, prostaglandin D2, prostaglandin E2, and TGF-beta)
Localisation: cytoplasm; cytoskeleton; endoplasmic reticulum; Golgi apparatus; membrane (are integral membrane proteins with transmembrane domains in addition to membrane-associated domains); microtubule; the intracellular distribution pattern of HAS1 is distinct from other isoenzymes. In all cell types studied so far, a high proportion of HAS1 is accumulated intracellularly, with a faint signal detected on the plasma membrane and its protrusions. The recombinant GFP-HAS1 signal is mainly cytoplasmic, rather than on the plasma membrane, being distributed either diffusely or in cytoplasmic patches, and partially co-localizing with the Golgi apparatus. Transfected HAS1V-GFP constructs localize with cytoskeletal structures like microtubules
Source tissue: breast cancer cell; fibroblast; MCF-7 cell; mesothelioma cell; both full length and splice variants of HAS1 are expressed in malignancies like bladder and prostate cancers, multiple myeloma, and malignant mesothelioma; myeloma cell; prostate cancer cell; synoviocyte; urinary bladder cancer cell
Variants: both COS-1 and MCF-7 cell lines have negligible endogenous hyaluronan production, and even overexpression of HAS1 enzymes does not cause prominent changes in it. Upon treatment with glucose or glucosamine, compounds that increase the amounts of hyaluronan substrates, the HAS1 enzyme is able to produce significant amounts of hyaluronan
Cloning: gene HAS1, in addition to the full-length form, HAS1 has multiple transcript variants resulting from alternative splicing
Application: medicine (the role of HAS1 as a poor predictor in breast cancer, and is correlated with high relapse rate and short overall survival)
Names used: HAS1; hyaluronan synthase 1

Toerroenen, K.; Nikunen, K.; Kaernae, R.; Tammi, M.; Tammi, R.; Rilla, K. Tissue distribution and subcellular localization of hyaluronan synthase isoenzymes (2014), Histochem. Cell Biol., 141, 17-31.
Organisms: Mus musculus
Protein: Has3 (O08650), Has2 (P70312), Has1 (Q61647)
Function: evolution (the three HAS isoenzymes, HAS1, HAS2, and HAS3, expressed in mammalian cells differ in their enzymatic properties and regulation by external stimuli); physiological function (hyaluronan is the largest and one of the most abundant glycosaminoglycans of the extracellular space. Hyaluronan synthases are glycosyltransferases acting on the inner face of plasma membrane, adding alternately glucuronic acid and N-acetylglucosamine to the reducing end of the growing chain. Hyaluronan synthase forms a reserve that is transported to the plasma membrane for rapid activation of hyaluronan synthesis. The levels and localizations of HAS isoforms are likely to be highly important in processes like embryonic development, wound healing, inflammation, and malignant growth)
Localisation: cytoplasm; endoplasmic reticulum (isozyme HAS2 has the brightest signal in the endoplasmic reticulum); Golgi apparatus (isozyme HAS1 has the brightest signal in the Golgi network); Golgi apparatus (isozyme HAS3 has the brightest signal in the Golgi and microvillous protrusions); plasma membrane (in natural membrane extensions)
Source tissue: cartilage; embryo (expression of different HAS isoenzymes during embryonic development, overview. Intense hyaluronan staining is observed throughout the development in the tissues of mesodermal origin, like heart and cartilages, but also for example during the maturation of kidneys and stratified epithelia. In general, staining for one or several HAS isozymes correlates with hyaluronan staining. While epithelial cells are mostly negative for HASs, stratified epithelia become HAS positive during differentiation); epithelium; fibroblast (skin fibroblast); HaCaT cell; heart; keratinocyte; kidney; skin
Cloning: recombinant expression of EGFP-tagged isozyme HAS1 in MCF-7 cells and localization to the Golgi apparatus; recombinant expression of EGFP-tagged isozyme HAS2 in MCF-7 cells and localization to the endoplasmic reticulum; recombinant expression of EGFP-tagged isozyme HAS3 in MCF-7 cells and localization to the Golgi apparatus
Names used: HAS1; Has2; Has3

Kooy, F.; Beeftink, H.; Eppink, M.; Tramper, J.; Eggink, G.; Boeriu, C. Kinetic and structural analysis of two transferase domains in Pasteurella multocida hyaluronan synthase (2014), J. Mol. Catal. B, 102, 138-145.
Organisms: Pasteurella multocida
Protein: hyaD (Q7BLV3) (gene hyaD)
Reaction and mechanism: UDP-alpha-D-glucuronate + N-acetyl-beta-D-glucosaminyl-(1->4)-beta-D-glucuronosyl-(1->3)-[nascent hyaluronan] = UDP + beta-D-glucuronosyl-(1->3)-N-acetyl-beta-D-glucosaminyl-(1->4)-beta-D-glucuronosyl-(1->3)-[nascent hyaluronan] a mechanistic shift from a steady-state ordered bi-bi to rapid equilibrium ordered bi-bi mechanism is observed at the NAc-site between the HA6 and HA8 elongation; UDP-N-acetyl-alpha-D-glucosamine + beta-D-glucuronosyl-(1->3)-N-acetyl-beta-D-glucosaminyl-(1->4)-[nascent hyaluronan] = UDP + N-acetyl-beta-D-glucosaminyl-(1->4)-beta-D-glucuronosyl-(1->3)-N-acetyl-beta-D-glucosaminyl-(1->4)-[nascent hyaluronan] a mechanistic shift from a steady-state ordered bi-bi to rapid equilibrium ordered bi-bi mechanism is observed at the NAc-site between the HA6 and HA8 elongation
Natural substrates and products: additional information; comment, then products: hyaluronan synthase encompasses two transferase domains that elongate a growing hyaluronan oligosaccharide chain by addition of either GlcNAc or GlcUA residues from a corresponding UDP-sugar (not stated); UDP-alpha-D-glucuronate + N-acetyl-beta-D-glucosaminyl-(1->4)-beta-D-glucuronosyl-(1->3)-[nascent hyaluronan] -> UDP + beta-D-glucuronosyl-(1->3)-N-acetyl-beta-D-glucosaminyl-(1->4)-beta-D-glucuronosyl-(1->3)-[nascent hyaluronan]; UDP-alpha-N-acetyl-D-glucosamine + beta-D-glucuronosyl-(1->3)-N-acetyl-beta-D-glucosaminyl-(1->4)-[nascent hyaluronan] -> UDP + N-acetyl-beta-D-glucosaminyl-(1->4)-beta-D-glucuronosyl-(1->3)-N-acetyl-beta-D-glucosaminyl-(1->4)-[nascent hyaluronan]
Substrates and products: hyaluronan synthase encompasses two transferase domains that elongate a growing hyaluronan oligosaccharide chain by addition of either GlcNAc or GlcUA residues from a corresponding UDP-sugar; products: (not stated); initial velocity studies of single-step elongations are conducted for both domains by independently varying the concentrations of the hyaluronan oligosaccharide and the UDP-sugar. Two-substrate models are discriminated by their goodness-of-fit parameters and by dead-end inhibition studies. Coupled-enzyme assay using LDH, PK; NADH and phosphoenolpyruvate, as well as hyaluronan oligosaccharides, UDP-GlcNAc and UDP-GlcUA, overview; products: (not stated); UDP-alpha-D-glucuronate + hyaluronan oligomer HA5 -> UDP + beta-D-glucuronosyl-(1->3)-hyaluronan oligomer HA5; UDP-alpha-D-glucuronate + N-acetyl-beta-D-glucosaminyl-(1->4)-beta-D-glucuronosyl-(1->3)-[nascent hyaluronan] -> UDP + beta-D-glucuronosyl-(1->3)-N-acetyl-beta-D-glucosaminyl-(1->4)-beta-D-glucuronosyl-(1->3)-[nascent hyaluronan]; UDP-alpha-N-acetyl-D-glucosamine + beta-D-glucuronosyl-(1->3)-N-acetyl-beta-D-glucosaminyl-(1->4)-[nascent hyaluronan] -> UDP + N-acetyl-beta-D-glucosaminyl-(1->4)-beta-D-glucuronosyl-(1->3)-N-acetyl-beta-D-glucosaminyl-(1->4)-[nascent hyaluronan]; UDP-alpha-N-acetyl-D-glucosamine + hyaluronan oligomer HA4 -> UDP + N-acetyl-beta-D-glucosaminyl-(1->4)-hyaluronan oligomer HA4; UDP-alpha-N-acetyl-D-glucosamine + hyaluronan oligomer HA6 -> UDP + N-acetyl-beta-D-glucosaminyl-(1->4)-hyaluronan oligomer HA6; UDP-alpha-N-acetyl-D-glucosamine + hyaluronan oligomer HA8 -> UDP + N-acetyl-beta-D-glucosaminyl-(1->4)-hyaluronan oligomer HA8
Metals and ions: Mg2+ required
Inhibitors (-): UMP dead-end inhibitor
Temperature optimum: 35 assay at
Cloning: gene hyaD, recombinant expression of the soluble C-terminally His6-tagged PmHAS1-703 truncated enzyme from pET101/D-TOPO expression vector with an additional V5 epitope
Purification: recombinant soluble C-terminally His6-tagged PmHAS1-703 by nickel affinity chromatography
Names used: PmHAS
KM (mM): structural and kinetic analysis and modeling, both NAc- and UA-transferase domains follow a sequential kinetic mechanism, most likely an ordered one in which the UDP-sugar donor binds first, followed by the HA oligosaccharide. After transfer of the sugar moiety, both products are released, first the elongated HA oligosaccharide and then the UDP sugar. A mechanistic shift from a steady-state ordered bi-bi to rapid equilibrium ordered bi-bi mechanism is observed at the NAc-site between the HA6 and HA8 elongation, detailed overview; 0.6 hyaluronan oligomer HA5 with UDP-alpha-D-glucuronate, pH 8.0, 35°C, recombinant enzyme; 0.7 hyaluronan oligomer HA4 with UDP-alpha-N-acetyl-D-glucosamine, pH 8.0, 35°C, recombinant enzyme; 0.7 hyaluronan oligomer HA8 with UDP-alpha-N-acetyl-D-glucosamine, pH 8.0, 35°C, recombinant enzyme; 1 hyaluronan oligomer HA6 with UDP-alpha-N-acetyl-D-glucosamine, pH 8.0, 35°C, recombinant enzyme
kcat (1/s): 7.9 hyaluronan oligomer HA5 with UDP-alpha-D-glucuronate, pH 8.0, 35°C, recombinant enzyme; 7.9 hyaluronan oligomer HA4 with UDP-alpha-N-acetyl-D-glucosamine, pH 8.0, 35°C, recombinant enzyme; 8.8 hyaluronan oligomer HA8 with UDP-alpha-N-acetyl-D-glucosamine, pH 8.0, 35°C, recombinant enzyme; 13.5 hyaluronan oligomer HA6 with UDP-alpha-N-acetyl-D-glucosamine, pH 8.0, 35°C, recombinant enzyme
pH Optimum: 8 assay at